# PITX2
Organism: Homo sapiens
Identifier: Q99697
Protein name: Pituitary homeobox 2

Regulation collected from pathway and interaction resources:
- CTNNB1 (Catenin beta-1) activates PITX2 [HINT, HPRD, InnateDB, Lit-BM-17, SignaLink3, Wang; PMID 15728254, 19174163, 12464179, 25241761, 21071413, 23331499]
- LEF1 (Lymphoid enhancer-binding factor 1) activates PITX2 [HPRD, InnateDB, Wang; PMID 15728254]
- Signalling regulators without a cited paper, each acts on PITX2: AKT1, AKT2 [iPTMnet]
- Signalling regulators without a cited paper, each inhibits PITX2: PAWR [Wang]
- Signalling regulators without a cited paper, each activates PITX2: SMAD2, SMAD3, SMAD4 [Wang]
- LEF1 (Lymphoid enhancer-binding factor 1) induces transcription of PITX2 [Pavlidis2021, SIGNOR; PMID 19850024, 20960542]
- AR (Androgen receptor) regulates transcription of PITX2 [HTRIdb; PMID 20610535]
- CREB1 (Cyclic AMP-responsive element-binding protein 1) induces transcription of PITX2 [Pavlidis2021; PMID 18424556]
- CTNNB1 (Catenin beta-1) induces transcription of PITX2 [Pavlidis2021; PMID 20960542]
- PAX3 (Paired box protein Pax-3) induces transcription of PITX2 [SIGNOR; PMID 21143873]
- SOX9 (Transcription factor SOX-9) induces transcription of PITX2 [Pavlidis2021; PMID 26525672]
- Transcription factors without a cited paper, each induces transcription of PITX2: NFIX [TFactS]
- Transcription factors without a cited paper, each regulates transcription of PITX2: SMAD4 [KEGG, ReMap, DoRothEA confidence B]
- Binding partners, no direction known: KAT5 [HPRD, Wang; PMID 12464179]; PITX2 [BioGRID, HINT, HPRD; PMID 9685346, 11763998, 15466416]; TRIM25 [HINT, Lit-BM-17; PMID 16884686, 20211142]

Intercellular roles and location: intracellular
SignaLink pathways: WNT